MNXR160343: Delta 5 desaturase (18:2(9Z,12Z)/20:4(5z,8Z,11Z,14Z))(PC sn-2)

Reaction: Phosphatidylcholine(18:2(9Z,12Z)/20:3(8Z,11Z,14Z)) + 2 Ferrocytochrome b5 + O2 = Phosphatidylcholine(18:2(9Z,12Z)/20:4(5Z,8Z,11Z,14Z)) + 2 Ferricytochrome b5 + 2 H2O
Not balanced or not checked.
Compounds:
- Phosphatidylcholine(18:2(9Z,12Z)/20:3(8Z,11Z,14Z)) (MNXM1093787; biggM:pc182n6203n6)
- Ferrocytochrome b5 (MNXM726614; biggM:focytb5)
- O2 (MNXM735438; chebi:15379), O2, charge 0, SMILES O=O
- Phosphatidylcholine(18:2(9Z,12Z)/20:4(5Z,8Z,11Z,14Z)) (MNXM1093788; biggM:pc182n6204n6)
- Ferricytochrome b5 (MNXM726596; biggM:ficytb5)
- H2O (WATER; mnx:WATER), H2O, charge 0, SMILES [H]O[H]

The same reaction in each source database:
- BiGG PCD5DS_LNA_ARA_sn2_c (Delta 5 desaturase (18:2(9Z,12Z)/20:4(5z,8Z,11Z,14Z))(PC sn-2)): 2 H2O H2O + 2 Ferricytochrome b5 + Phosphatidylcholine(18:2(9Z,12Z)/20:4(5Z,8Z,11Z,14Z)) = 2 H+ + O2 O2 + 2 Ferrocytochrome b5 + Phosphatidylcholine(18:2(9Z,12Z)/20:3(8Z,11Z,14Z))
